RHEA:67944: 2-hydroxyhexadecanoate + O2 = 2-oxohexadecanoate + H2O2

Left side:
- 2-hydroxyhexadecanoate: CHEBI:65097; formula C16H31O3, charge -1; SMILES CCCCCCCCCCCCCCC(O)C(=O)[O-]
- O2 [dioxygen]: CHEBI:15379; formula O2, charge 0; SMILES O=O
Right side:
- 2-oxohexadecanoate: CHEBI:176593; formula C16H29O3, charge -1; SMILES CCCCCCCCCCCCCCC(=O)C(=O)[O-]
- H2O2 [hydrogen peroxide]: CHEBI:16240; formula H2O2, charge 0; SMILES OO
Reaction SMILES (left to right): CCCCCCCCCCCCCCC(O)C(=O)[O-].O=O>>CCCCCCCCCCCCCCC(=O)C(=O)[O-].[H]OO[H]
Status: approved, chemically balanced.
Cross-references: Reactome R-HSA-6787811.3
Specific form of: a 2-hydroxy carboxylate + O2 = a 2-oxocarboxylate + H2O2 (RHEA:67936)

Enzymes curated in Swiss-Prot (6 proteins, 4 organisms):
- Bos taurus (Bovine): HAO2, 2-Hydroxyacid oxidase 2 (Q3ZBW2; physiological direction left-to-right; by similarity)
- Homo sapiens (Human): HAO2, 2-Hydroxyacid oxidase 2 (Q9NYQ3; physiological direction left-to-right; curator inference; PMID:10777549); HAO1, 2-Hydroxyacid oxidase 1 (Q9UJM8; physiological direction left-to-right; curator inference; PMID:10777549, PMID:18215067)
- Mus musculus (Mouse): Hao1, 2-Hydroxyacid oxidase 1 (Q9WU19; physiological direction left-to-right; by similarity)
- Rattus norvegicus (Rat): Hao1, 2-Hydroxyacid oxidase 1 (B0BNF9; physiological direction left-to-right; by similarity); Hao2, 2-Hydroxyacid oxidase 2 (Q07523; physiological direction left-to-right; curator inference; PMID:15683236)

Literature: PMID:10777549
